Curated lipid reactions of one Homo sapiens enzyme (SwissLipids):

- 17beta-estradiol + O2 + reduced-[NADPH--hemoprotein reductase] => H2O + 2-hydroxy-17beta-estradiol + oxidized-[NADPH--hemoprotein reductase] + H+ [RHEA:47213]
- O2 + estrone + reduced-[NADPH--hemoprotein reductase] => 2-hydroxyestrone + H2O + H+ + oxidized-[NADPH--hemoprotein reductase] [RHEA:47209]
- O2 + reduced-[NADPH--hemoprotein reductase] + (5Z,8Z,11Z,14Z)-eicosatetraenoate => (14R,15S)-epoxy-(5Z,8Z,11Z)-eicosatrienoate + oxidized-[NADPH--hemoprotein reductase] + H2O + H+ [RHEA:49861]
- (5Z,8Z,11Z,14Z)-eicosatetraenoate + reduced-[NADPH--hemoprotein reductase] + O2 => (14S,15R)-epoxy-(5Z,8Z,11Z)-eicosatrienoate + oxidized-[NADPH--hemoprotein reductase] + H+ + H2O [RHEA:49857]
- (5Z,8Z,11Z,14Z)-eicosatetraenoate + O2 + reduced-[NADPH--hemoprotein reductase] => oxidized-[NADPH--hemoprotein reductase] + (11R,12S)-epoxy-(5Z,8Z,14Z)-eicosatrienoate + H2O + H+ [RHEA:49881]
- (5Z,8Z,11Z,14Z)-eicosatetraenoate + O2 + reduced-[NADPH--hemoprotein reductase] => H2O + oxidized-[NADPH--hemoprotein reductase] + H+ + (11S,12R)-epoxy-(5Z,8Z,14Z)-eicosatrienoate [RHEA:49877]
- reduced-[NADPH--hemoprotein reductase] + O2 + (5Z,8Z,11Z,14Z)-eicosatetraenoate => H+ + H2O + oxidized-[NADPH--hemoprotein reductase] + (8R,9S)-epoxy-(5Z,11Z,14Z)-eicosatrienoate [RHEA:49885]
- O2 + (5Z,8Z,11Z,14Z)-eicosatetraenoate + reduced-[NADPH--hemoprotein reductase] => H2O + H+ + oxidized-[NADPH--hemoprotein reductase] + (8S,9R)-epoxy-(5Z,11Z,14Z)-eicosatrienoate [RHEA:49929]
- reduced-[NADPH--hemoprotein reductase] + cholesterol + O2 => H+ + 25-hydroxycholesterol + H2O + oxidized-[NADPH--hemoprotein reductase] [RHEA:50257]
- (5Z,8Z,11Z,14Z,17Z)-eicosapentaenoate + O2 + reduced-[NADPH--hemoprotein reductase] => (17R,18S)-epoxy-(5Z,8Z,11Z,14Z)-eicosatetraenoate + H2O + H+ + oxidized-[NADPH--hemoprotein reductase] [RHEA:39780]
- 1 O2 + 1 (5Z,8Z,11Z,14Z,17Z)-eicosapentaenoate + 1 FMNH2 => 1 FMN + 1 H2O + 1 8,9-epoxy-(5Z,11Z,14Z,17Z)-eicosatetraenoate + 1 H+ [RHEA:52169]
- 1 O2 + 1 FMNH2 + 1 (5Z,8Z,11Z,14Z,17Z)-eicosapentaenoate => 1 H+ + 1 14,15-epoxy-(5Z,8Z,11Z,17Z)-eicosatetraenoate + 1 FMN + 1 H2O [RHEA:52177]
- 1 (5Z,8Z,11Z,14Z,17Z)-eicosapentaenoate + 1 FMNH2 + 1 O2 => 1 FMN + 1 H2O + 1 H+ + 1 11,12-epoxy-(5Z,8Z,14Z,17Z)-eicosatetraenoate [RHEA:52173]
- 1 O2 + 1 FMNH2 + 1 (5Z,8Z,11Z,14Z)-eicosatetraenoate => 1 H2O + 1 FMN + 1 H+ + 1 (12R)-hydroxy-(5Z,8Z,10E,14Z)-eicosatetraenoate [RHEA:52301]
- 1 (5Z,8Z,11Z,14Z)-eicosatetraenoate + 1 FMNH2 + 1 O2 => 1 H+ + 1 FMN + 1 13-hydroxy-(5Z,8Z,11Z,14Z)-eicosatetraenoate + 1 H2O [RHEA:52293]
- O2 + (5Z,8Z,11Z,14Z)-eicosatetraenoate + reduced-[NADPH--hemoprotein reductase] => 19-hydroxy-(5Z,8Z,11Z,14Z)-eicosatetraenoate + H2O + H+ + oxidized-[NADPH--hemoprotein reductase] [RHEA:39760]
- 1 FMNH2 + 1 (5Z,8Z,11Z,14Z)-eicosatetraenoate + 1 O2 => 1 (11R)-hydroxy-(5Z,8Z,12E,14Z)-eicosatetraenoate + 1 H+ + 1 H2O + 1 FMN [RHEA:52493]
- 1 O2 + 1 FMNH2 + 1 (5Z,8Z,11Z,14Z)-eicosatetraenoate => 1 (15R)-hydroxy-(5Z,8Z,11Z,13E)-eicosatetraenoate + 1 FMN + 1 H+ + 1 H2O [RHEA:52497]
- 1 (5Z,8Z,11Z,14Z)-eicosatetraenoate + 1 FMNH2 + 1 O2 => 1 FMN + 1 H+ + 1 10-hydroxy-(5Z,8Z,11Z,14Z)-eicosatetraenoate + 1 H2O [RHEA:52297]
- 1 (9Z,12Z)-octadecadienoate + 1 O2 + 1 FMNH2 => 1 (13R)-hydroxy-(9Z,11E)-octadecadienoate + 1 H2O + 1 H+ + 1 FMN [RHEA:52501]
- 1 (9Z,12Z)-octadecadienoate + 1 O2 + 1 FMNH2 => 1 FMN + 1 H2O + 1 H+ + 1 (9R)-hydroxy-(10E,12Z)-octadecadienoate [RHEA:52505]
- 1 FMNH2 + 1 O2 + 1 (5Z,8Z,11Z,14Z)-eicosatetraenoate => 1 FMN + 1 13(S)-hydroxy-(5Z,8Z,11Z,14Z)-eicosatetraenoate + 1 H2O + 1 H+ [RHEA:52509]
- 1 FMNH2 + 1 O2 + 1 (5Z,8Z,11Z,14Z)-eicosatetraenoate => 1 FMN + 1 14,15-epoxy-(5Z,8Z,11Z)-eicosatrienoate + 1 H2O + 1 H+ [RHEA:51473]
- 1 (5Z,8Z,11Z,14Z)-eicosatetraenoate + 1 FMNH2 + 1 O2 => 1 H2O + 1 H+ + 1 11,12-epoxy-(5Z,8Z,14Z)-eicosatrienoate + 1 FMN [RHEA:51481]

This is CYP2C9 (Cytochrome P450 2C9, P11712), Homo sapiens.